estradiol 3-benzoate
Coturnix japonica, Comparative Toxicogenomics Database, MeSH C074283

Estradiol 3-benzoate results in increased expression of protein:
- AVP (PMID 20170655)

Estradiol 3-benzoate results in increased expression of mRNA:
- AVPR1B (PMID 20170655)

Interactions in context:
- Tamoxifen inhibits the reaction [estradiol 3-benzoate results in increased expression of AVP protein] (PMID 20170655)
- Tamoxifen inhibits the reaction [estradiol 3-benzoate results in increased expression of AVPR1B mRNA] (PMID 20170655)

Effects on cell and tissue processes:
- estradiol 3-benzoate results in decreased oviposition (PMID 6747950)
